Relations of Homo sapiens CFC1 in Comparative Toxicogenomics Database, through Pathway Commons
Gene-to-gene relations here were derived automatically, often by joining two papers through a shared chemical. They need not mean that one gene acts on the other.

CFC1 is affected by 2-palmitoylglycerol [PMID 37199045]; Arsenic [PMID 24675094]; CGP 52608 [PMID 28238834]; N-methyl-4-phenylpyridinium [PMID 24810058]; aflatoxin B1 [PMID 27153756].
CFC1 is in a complex with RORA.